One subsystem of OptFlux repository model iCM925, a genome-scale metabolic model of an organism that the file does not name: 1 reaction and 1 gene.

1. Mannose 1 phosphate guanylyltransferase, EC 2.7.7.13
   gtp + h + man1p → gdpmann + ppi  (cytoplasm)
   Genes: Cbei_0318

Subsystem: Fructose and mannose metabolism /// Amino sugar and nucleotide sugar metabolism